Organism: Saccharomyces cerevisiae S288C
Source: YHTP2008, clusters from affinity purification and mass spectrometry

Subunits:
1. PEP12
2. VTI1
3. YKT6

Complex: High-throughput cluster 152